Mrpl46 (MGI:MGI:1914558)
Organism: Mus musculus
Type: Gene Ontology causal activity model

Other statements:
- Mrpl46 (located in mitochondrion) [high throughput direct assay: PMID 18614015]